Aminosugars metabolism ( Aminosugars metabolism )
Source: INOH, through Pathway Commons. Organism: Homo sapiens.
The pairs below are inferred automatically from reactions and complexes. Any citations are for those, not for the pair itself. Where INOH names a whole class, such as kinases, every member is listed, tested or not.

Network:
Each of N-Glycolyl-neuraminic acid, N-acetylneuraminic acid, CTP is consumed under control of CMAS.
Each of D-Glucosamine 6-phosphate, acetyl-CoA is consumed under control of GNPNAT1.
ManNAc is consumed under control of GNE, NANS.
Each of Phosphoenol-pyruvic acid, N-Acetyl-D-mannosamine 6-phosphate is consumed under control of NANS.
UDP-N-acetyl-alpha-D-glucosamine is consumed under control of GNE.
2-amino-2-deoxy-D-glucopyranose is consumed under control of GCK, HK1, HK2, HK3.
N-acetyl-D-glucosamine is consumed under control of NAGK.
N-Glycolyl-neuraminic acid is used to produce CMP-N-glycolyl-neuraminic acid.
Each of D-Glucosamine 6-phosphate, acetyl-CoA is used to produce N-acetyl-D-glucosamine 6-phosphate, coenzyme A.
ManNAc is used to produce N-Acetyl-D-mannosamine 6-phosphate, N-acetylneuraminic acid.
Phosphoenol-pyruvic acid is used to produce N-acetylneuraminic acid, N-acetylneuraminic acid 9-phosphate.
N-Acetyl-D-mannosamine 6-phosphate is used to produce N-acetylneuraminic acid 9-phosphate.
UDP-N-acetyl-alpha-D-glucosamine is used to produce ManNAc, UDP, UDP-N-acetyl-alpha-D-mannosamine.
N-acetylneuraminic acid is used to produce CMP-N-acetyl-beta-neuraminic acid.
CTP is used to produce CMP-N-acetyl-beta-neuraminic acid, CMP-N-glycolyl-neuraminic acid.
2-amino-2-deoxy-D-glucopyranose is used to produce D-Glucosamine 6-phosphate.
N-acetyl-D-glucosamine is used to produce N-acetyl-D-glucosamine 6-phosphate.
CMAS controls production of CMP-N-glycolyl-neuraminic acid; CMP-N-acetyl-beta-neuraminic acid [PMID 27380425].
Each of GCK, HK1, HK2, HK3 controls production of D-Glucosamine 6-phosphate.
GNE controls production of ManNAc, N-Acetyl-D-mannosamine 6-phosphate, UDP, UDP-N-acetyl-alpha-D-mannosamine.
GNPNAT1 controls production of N-acetyl-D-glucosamine 6-phosphate, coenzyme A.
NAGK controls production of N-acetyl-D-glucosamine 6-phosphate.
NANS controls production of N-acetylneuraminic acid; N-acetylneuraminic acid 9-phosphate [PMID 10749855].
Each of N-Glycolyl-neuraminic acid, N-acetylneuraminic acid reacts with CTP.
D-Glucosamine 6-phosphate reacts with acetyl-CoA.
Each of ManNAc, N-Acetyl-D-mannosamine 6-phosphate reacts with Phosphoenol-pyruvic acid.
Phosphoenol-pyruvic acid reacts with ManNAc, N-Acetyl-D-mannosamine 6-phosphate.

Genes (9): CMAS, GCK, GNE, GNPNAT1, HK1, HK2, HK3, NAGK, NANS
Small molecules (18): 2-amino-2-deoxy-D-glucopyranose; CMP-N-acetyl-beta-neuraminic acid; CMP-N-glycolyl-neuraminic acid; CTP; D-Glucosamine 6-phosphate; ManNAc; N-Acetyl-D-mannosamine 6-phosphate; N-Glycolyl-neuraminic acid; N-acetyl-D-glucosamine; N-acetyl-D-glucosamine 6-phosphate; N-acetylneuraminic acid; N-acetylneuraminic acid 9-phosphate; Phosphoenol-pyruvic acid; UDP; UDP-N-acetyl-alpha-D-glucosamine; UDP-N-acetyl-alpha-D-mannosamine; acetyl-CoA; coenzyme A